Regulon: Lysine regulon
Organism: Shewanella sp ANA-3
Source: RegPrecise 3
Regulator type: RNA regulatory element
Size: 3 genes in 2 operons
Method: comparative genomics reconstruction; positions are relative to the first gene's start codon
Biological process: Lysine biosynthesis
Effector: Lysine
Regulator family: RF00168
Regulog: Lysine - Shewanellaceae

Regulated operons:
- lysW. Element: TTAGAAGTAGAGGCG... at -275 (score 124.8). Genes: lysW (Shewana3_1407): Predicted lysine transporter, NhaC family.
- lysC-dapA. Element: GGAACAGAAGAGGAG... at -317 (score 85.2). Genes: lysC (Shewana3_0652): Aspartokinase (EC 2.7.2.4); dapA (Shewana3_0653): Dihydrodipicolinate synthase (EC 4.2.1.52).
